Organism: Debaryomyces hansenii (strain ATCC 36239 / CBS 767 / BCRC 21394 / JCM 1990 / NBRC 0083 / IGC 2968) (Yeast) (Torulaspora hansenii)

Sub-pathway: quinolinate from L-kynurenine
Step 1 of 3: Kynurenine 3-monooxygenase, gene BNA4 (DEHA2C05984g), UniProt Q6BV21, EC 1.14.13.9
  L-kynurenine + NADPH + O2 + H(+) = 3-hydroxy-L-kynurenine + NADP(+) + H2O [RHEA:20545]
  Cofactors: FAD
  Location: Mitochondrion outer membrane
  Evidence for the pathway: by sequence model
Step 2 of 3: Kynureninase, gene BNA5 (DEHA2G14080g), UniProt Q6BI19, EC 3.7.1.3
  L-kynurenine + H2O = anthranilate + L-alanine + H(+) [RHEA:16813]
  3-hydroxy-L-kynurenine + H2O = 3-hydroxyanthranilate + L-alanine + H(+) [RHEA:25143]
  Cofactors: pyridoxal 5'-phosphate
  Location: Cytoplasm
  Function: Catalyzes the cleavage of L-kynurenine (L-Kyn) and L-3-hydroxykynurenine (L-3OHKyn) into anthranilic acid (AA) and 3-hydroxyanthranilic acid (3-OHAA), respectively.
  Evidence for the pathway: by sequence model

Pathway: NAD(+) biosynthesis (cofactor biosynthesis) in Debaryomyces hansenii (strain ATCC 36239 / CBS 767 / BCRC 21394 / JCM 1990 / NBRC 0083 / IGC 2968) (Yeast) (Torulaspora hansenii).
